Regulator: hsa-miR-582-3p
Type: microRNA
Organism: Homo sapiens
Identifier: URS00002573C3_9606

Targets:
1. hsa-miR-582-3p (microRNA) represses the expression of AXIN2 by post transcriptional regulation. PMID 26468775
2. hsa-miR-582-3p (microRNA) represses the expression of DKK3 by post transcriptional regulation. PMID 26468775
3. hsa-miR-582-3p (microRNA) represses the expression of SFRP1 by post transcriptional regulation. PMID 26468775